THI80 (SGD:S000005669)
Organism: Saccharomyces cerevisiae S288C
Type: Gene Ontology causal activity model

Annotated activities:
- THI80 acts in thiamine diphosphate biosynthetic process [mutant phenotype: PMID 8394343]
- THI80 has thiamine diphosphokinase activity [direct assay: PMID 18652651]
Other statements:
- THI80 (located in cytoplasm) [high throughput direct assay: PMID 14562095]